oxidized coenzyme F420-(gamma-L-Glu)(n) (cpd43381) in ModelSEED biochemistry

Formed in:
- NADP + reduced coenzyme F420-(gamma-L-Glu)(n) <=> NADPH + 2 H+ + oxidized coenzyme F420-(gamma-L-Glu)(n) (rxn50000)
- O2 + 2 reduced coenzyme F420-(gamma-L-Glu)(n) <=> 2 H2O + 2 H+ + 2 oxidized coenzyme F420-(gamma-L-Glu)(n) (rxn51047)
- 2 oxidized [2Fe-2S]-[ferredoxin] + reduced coenzyme F420-(gamma-L-Glu)(n) <=> 3 H+ + 2 reduced [2Fe-2S]-[ferredoxin] + oxidized coenzyme F420-(gamma-L-Glu)(n) (rxn51530)
- Methanophenazine + reduced coenzyme F420-(gamma-L-Glu)(n) <=> H+ + Dihydromethanophenazine + oxidized coenzyme F420-(gamma-L-Glu)(n) (rxn53759)
Consumed in:
- 2 H+ + 5,10-Methylenetetrahydromethanopterin + oxidized coenzyme F420-(gamma-L-Glu)(n) <=> 5,10-Methenyltetrahydromethanopterin + reduced coenzyme F420-(gamma-L-Glu)(n) (rxn49087)
- H+ + 5-Methyl-H4MPT + oxidized coenzyme F420-(gamma-L-Glu)(n) <=> 5,10-Methylenetetrahydromethanopterin + reduced coenzyme F420-(gamma-L-Glu)(n) (rxn49390)
- H+ + H2 + oxidized coenzyme F420-(gamma-L-Glu)(n) <=> reduced coenzyme F420-(gamma-L-Glu)(n) (rxn49570)
- H+ + D-glucose-6-phosphate + oxidized coenzyme F420-(gamma-L-Glu)(n) <=> 6-phospho-D-glucono-1-5-lactone + reduced coenzyme F420-(gamma-L-Glu)(n) (rxn49782)
- H+ + a quinol + oxidized coenzyme F420-(gamma-L-Glu)(n) <=> a_quinone + reduced coenzyme F420-(gamma-L-Glu)(n) (rxn51035)
- H+ + Secondary alcohol + oxidized coenzyme F420-(gamma-L-Glu)(n) <=> a ketone + reduced coenzyme F420-(gamma-L-Glu)(n) (rxn51036)
- Formate + 2 H+ + oxidized coenzyme F420-(gamma-L-Glu)(n) <=> CO2 + reduced coenzyme F420-(gamma-L-Glu)(n) (rxn51598)
- 3 H2O + 2 H+ + H2S + 3 oxidized coenzyme F420-(gamma-L-Glu)(n) <=> Sulfite + 3 reduced coenzyme F420-(gamma-L-Glu)(n) (rxn51608)
- H+ + Tetracycline + oxidized coenzyme F420-(gamma-L-Glu)(n) <=> 12-Dehydrotetracycline + reduced coenzyme F420-(gamma-L-Glu)(n) (rxn52948)
- H+ + Oxytetracycline + oxidized coenzyme F420-(gamma-L-Glu)(n) <=> 5a,11a-Dehydrooxytetracycline + reduced coenzyme F420-(gamma-L-Glu)(n) (rxn52949)
- L-Glutamate + GTP + oxidized coenzyme F420-(gamma-L-Glu)(n) <=> Phosphate + GDP + H+ + oxidized coenzyme F420-(gamma-L-Glu)(n+1) (rxn53105)
- 4 H+ + CoM + HTP + 2 reduced [2Fe-2S]-[ferredoxin] + 2 oxidized coenzyme F420-(gamma-L-Glu)(n) <=> CoM-S-S-CoB + 2 oxidized [2Fe-2S]-[ferredoxin] + 2 reduced coenzyme F420-(gamma-L-Glu)(n) (rxn53959)
- H+ + Bilirubin + oxidized coenzyme F420-(gamma-L-Glu)(n) <=> Biliverdin + reduced coenzyme F420-(gamma-L-Glu)(n) (rxn54025)